# NFS1
Organism: Homo sapiens
Identifier: Q9Y697
Protein name: Cysteine desulfurase

Regulation collected from pathway and interaction resources:
- FOXP3 (Forkhead box protein P3) regulates transcription of NFS1 [HTRIdb; PMID 20554955]
- HIF1A (Hypoxia-inducible factor 1-alpha) regulates transcription of NFS1 [HTRIdb; PMID 19828020]
- Binding partners, no direction known: ABL1 [DOMINO, SPIKE; PMID 17474147]; FYN [DOMINO, SPIKE; PMID 17474147]; LYRM4 [HINT, IntAct; PMID 26342079, 27499296, 28634302, 29097656, 31101807, 33961781, 38627381]

Intercellular roles and location: intracellular